DGA1 (Diacylglycerol O-acyltransferase 1, Q08650), Saccharomyces cerevisiae S288c
============================================================

Lipid metabolism enzyme curated in SwissLipids (SLP:000000051). Curated reactions: 1.

1. 2-(9Z)-octadecenoylglycerol + (9Z)-octadecenoyl-CoA => 1,2-dioleoylglycerol + CoA (RHEA:39952)